Possible Homo sapiens genes, matched automatically to the figure's text: TG, LYRM4, NDUFAB1, NDUFAF1, PGAM2, ACY1, NDUFA13, SMARCD1, CHRNA4, HSD17B10, SERPING1, MEGF11, CNTFR, NDUFB6, PREX1, NDUFA6, UNC5B, CD9, NUCB2, GRK2, BGN, UQCRQ, KCNF1, BRSK1, C1QA, C4B, PARK7, SLC18A2, RFXANK, ITGB4, RPH3A, MMP14, AKT2, BST2, ARHGDIB, HIPK2, SNCA, GADD45B, EGR1, LRRC47, MAOA, GSN, GFAP, VIM, MERTK, RAF1, UCHL3, MCTS1, AIF1, ATM, NR4A2, NDRG1, RXRA, COL18A1, NPAS2, MYLK, BLNK, SPARC, CCND2, BHLHE40, PER3, EFTUD2, CTSS, ID3, DCK, HIVEP1, SUN2, GRIN2C, CTSL, TPT1, FCER1G, PHGDH, CRY2, PER2, BHLHE41, CASP3, ITGB2, CRY1, SERPINF1, EIF3E, ITPR1, INS, LGALS1, C1QB, CIC, CDK2AP1, CRTC1

Caption: Environmental enrichment largely prevented age-SNCA-dependent disturbances and activated topologically relevant genes in the SNCA interactome with respect to both disturbance modes. (A) DEGs identified in response to EE for 12-month-old TG animals compared to 2162 age-SNCA-regulated DEGs (see ). (B) Distribution of 265 overlapping DEGs (see A) with respect to their cluster/class assignments (see ). (C) Gene expression modulation of 265 DEGs overlapping with class 2 or 3 (254 total) that significantly responded to the EE in TG animals. Expression medoids and standard deviation as well as cluster cardinalities shown. (D) Interaction network of DEGs attributed to the most significantly overrepresented pathway per cluster in class 2 and 3 (see ) and their relations to DEGs identified in TG12EE/TG12SE. Node colour indicates expression change of a gene in TG12SE/WT12SE and TG12EE/WT12SE. Node stroke reflects origin of a DEG, and node size its topological relevance in the network. Edges according to IPA knowledgebase (see Methods for details). (E) Characterisations of network genes (see D) with respect to their topological relevance and class 2 / 3 neighbourhood ratio. Node colour indicates relative compensation of gene expression change observed in TG animals through provision of EE. DEGs not significantly responding to the EE in TG animals shown in dark purple.
Paper: SNCA overexpression disturbs hippocampal gene expression trajectories in midlife. Thomas Hentrich, et al. Aging (Albany NY). 2018 Dec;10(12):4024-4041. PMC6326667, F5
Pathway figure: Environmental enrichment largely prevented age-SNCA-dependent disturbances and activated topologically relevant genes in the SNCA interactome with respect to both disturbance modes
